Pathway: gluconeogenesis
Organism: Mycobacteroides abscessus (strain ATCC 19977 / DSM 44196 / CCUG 20993 / CIP 104536 / JCM 13569 / NCTC 13031 / TMC 1543 / L948) (Mycobacterium abscessus)

Class: Carbohydrate biosynthesis

Member: Triosephosphate isomerase, gene tpiA (MAB_2777c), UniProt B1MC85, EC 5.3.1.1
  D-glyceraldehyde 3-phosphate = dihydroxyacetone phosphate [RHEA:18585]
  Location: Cytoplasm
  Evidence for the pathway: by sequence model
